NFKBIA, NFKB1, RELA complex

Organism: Homo sapiens

Subunits
Nuclear factor NF-kappa-B p105 subunit (NFKB1, UniProt P19838). NF-kappa-B is a pleiotropic transcription factor present in almost all cell types and is the endpoint of a series of signal transduction events that are initiated by a vast array of stimuli related to many biological processes such as inflammation, immunity, differentiation, cell growth, tumorigenesis and apoptosis. NF-kappa-B is a homo- or heterodimeric complex formed by the Rel-like domain-containing proteins RELA/p65, RELB, NFKB1/p105, NFKB1/p50, REL and NFKB2/p52 and the heterodimeric p65-p50 complex appears to be most abundant one. The dimers bind at kappa-B sites in the DNA of their target genes and the individual dimers have distinct preferences for different kappa-B sites that they can bind with distinguishable affinity and specificity. Different dimer combinations act as transcriptional activators or repressors, respectively. NF-kappa-B is controlled by various mechanisms of post-translational modification and subcellular compartmentalization as well as by interactions with other cofactors or corepressors. NF-kappa-B complexes are held in the cytoplasm in an inactive state complexed with members of the NF-kappa-B inhibitor (I-kappa-B) family. In a conventional activation pathway, I-kappa-B is phosphorylated by I-kappa-B kinases (IKKs) in response to different activators, subsequently degraded thus liberating the active NF-kappa-B complex which translocates to the nucleus. NF-kappa-B heterodimeric p65-p50 and RelB-p50 complexes are transcriptional activators. The NF-kappa-B p50-p50 homodimer is a transcriptional repressor, but can act as a transcriptional activator when associated with BCL3. NFKB1 appears to have dual functions such as cytoplasmic retention of attached NF-kappa-B proteins by p105 and generation of p50 by a cotranslational processing. The proteasome-mediated process ensures the production of both p50 and p105 and preserves their independent function, although processing of NFKB1/p105 also appears to occur post-translationally. p50 binds to the kappa-B consensus sequence 5'-GGRNNYYCC-3', located in the enhancer region of genes involved in immune response and acute phase reactions. In a complex with MAP3K8, NFKB1/p105 represses MAP3K8-induced MAPK signaling; active MAP3K8 is released by proteasome-dependent degradation of NFKB1/p105.
Transcription factor p65 (RELA, UniProt Q04206). NF-kappa-B is a pleiotropic transcription factor present in almost all cell types and is the endpoint of a series of signal transduction events that are initiated by a vast array of stimuli related to many biological processes such as inflammation, immunity, differentiation, cell growth, tumorigenesis and apoptosis. NF-kappa-B is a homo- or heterodimeric complex formed by the Rel-like domain-containing proteins RELA/p65, RELB, NFKB1/p105, NFKB1/p50, REL and NFKB2/p52 and the heterodimeric p65-p50 complex appears to be most abundant one. The dimers bind at kappa-B sites in the DNA of their target genes and the individual dimers have distinct preferences for different kappa-B sites that they can bind with distinguishable affinity and specificity. Different dimer combinations act as transcriptional activators or repressors, respectively. NF-kappa-B is controlled by various mechanisms of post-translational modification and subcellular compartmentalization as well as by interactions with other cofactors or corepressors. NF-kappa-B complexes are held in the cytoplasm in an inactive state complexed with members of the NF-kappa-B inhibitor (I-kappa-B) family. In a conventional activation pathway, I-kappa-B is phosphorylated by I-kappa-B kinases (IKKs) in response to different activators, subsequently degraded thus liberating the active NF-kappa-B complex which translocates to the nucleus. NF-kappa-B heterodimeric p65-p50 and p65-c-Rel complexes are transcriptional activators. The NF-kappa-B p65-p65 complex appears to be involved in invasin-mediated activation of IL-8 expression. The inhibitory effect of I-kappa-B upon NF-kappa-B the cytoplasm is exerted primarily through the interaction with p65. p65 shows a weak DNA-binding site which could contribute directly to DNA binding in the NF-kappa-B complex. Associates with chromatin at the NF-kappa-B promoter region via association with DDX1. Essential for cytokine gene expression in T-cells (PubMed:15790681).
NF-kappa-B inhibitor alpha (NFKBIA, UniProt P25963)

Reactions it takes part in
NFKBIA, NFKB1, RELA complex => NFKB1,RELA complex + NFKBIA with phosphate

Regulation
Protein kinase C complex activates (+) NFKBIA, NFKB1, RELA complex
NFKBIA, NFKB1, RELA complex activates (+) NF-kappa-B inhibitor alpha
NFKBIA, NFKB1, RELA complex activates (+) NFKB1,RELA complex
I-kappa-B kinase (IKK) complex activates (+) NFKBIA, NFKB1, RELA complex
NFKBIA, NFKB1, RELA complex activates (+) NFKBIA with phosphate
Inhibitor of nuclear factor kappa-B kinase activates (+) NFKBIA, NFKB1, RELA complex
Lipopolysaccharide activates (+) NFKBIA, NFKB1, RELA complex
NFKB1,RELA complex activates (+) NFKBIA, NFKB1, RELA complex
RELA,NFKB1 Complex activates (+) NFKBIA, NFKB1, RELA complex